Relations between molecules in a Homo sapiens pathway from NCI Pathway Interaction Database.
The pairs below are inferred automatically from reactions and complexes. Any citations are for those, not for the pair itself.

- 27-Hydroxycholesterol affects ABCA1 [PMID 10858438, 12359143, 15148325, 17088262, 18356535, 18841091 and 3 more]; NR1H2, NR1H3, RXRA, RXRB, RXRG; SREBF1 [PMID 11287605]; TNF [PMID 11741944].
- all-trans-retinoic acid affects RARA [PMID 8892963, 9834237, 10965999, 12130515, 12921748, 14592536 and 50 more]; RARB [PMID 7556191, 7864861, 8838863, 8892963, 9786419, 10600643 and 56 more]; RARG [PMID 10866818, 11237167, 12223961, 15375546, 16007204, 16158052 and 17 more].
- Each of 7alpha-hydroxycholesterol, 4beta-hydroxycholesterol affects ABCA1 [PMID 10858438, 12359143]; NR1H2, NR1H3, RXRA, RXRB, RXRG; SREBF1 [PMID 11287605]; TNF [PMID 11741944].
- calciol affects RARA [PMID 36066700]; RARB, RARG, RXRB, RXRG; RXRA [PMID 22474172, 36066700]; VDR [PMID 17024972, 22474172, 36066700].
- (24S)-24-hydroxycholesterol affects ABCA1 [PMID 10858438, 12359143, 15148325, 16530456, 19126211]; NR1H2, NR1H3, RXRA, RXRB, RXRG; SREBF1 [PMID 7759101, 8402897, 9062340, 9630215, 11090130, 11090131 and 9 more]; TNF [PMID 11741944].
- 9-cis-retinoic acid affects ABCA1 [PMID 10858438, 12359143, 16023994, 16184197, 17478430]; BCL2 [PMID 12189556, 15509776, 15731112, 16109544, 16909596, 17077328]; MED1, NR1H4; NR1H2 [PMID 16888799]; NR1H3 [PMID 16888799, 21268089]; NR4A1 [PMID 15509776, 15731112]; RARA [PMID 8892963, 11139446, 15375546, 16179254, 17034753, 36805303]; RARB [PMID 8892963, 9786419, 11139446, 15375546, 16413115, 34303791 and 1 more]; RARG [PMID 15375546, 19812349, 30639747, 36805303]; RPS6KB1 [PMID 16611854]; RXRA [PMID 11139446, 15178767, 15375546, 15509776, 15731112, 15941851 and 9 more]; RXRB [PMID 12898515, 15509776, 15731112, 18207673, 22227104]; RXRG [PMID 8892963, 11139446, 12114515, 15509776, 15731112]; SREBF1 [PMID 11287605, 27622732]; TNF [PMID 11741944, 17118196, 19812349].
- Each of RXRA, RXRB, RXRG controls phosphorylation of RPS6KB1 [PMID 16611854].
- Each of NR1H2, RXRA, RXRB controls expression of ABCA1 [PMID 10858438, 12359143, 19710929]; SREBF1 [PMID 7759101, 8402897, 9062340, 9630215, 11090130, 11090131 and 9 more]; TNF [PMID 11741944].
- NR1H3 controls expression of ABCA1 [PMID 10858438, 12359143, 12595494, 19710929, 23732298]; SREBF1 [PMID 7759101, 8402897, 9062340, 9630215, 11090130, 11090131 and 10 more]; TNF [PMID 11741944].
- RPS6KB1 controls expression of TGFB1 [PMID 16611854].
- RXRG controls expression of ABCA1 [PMID 10858438, 12359143]; SREBF1 [PMID 11287605]; TNF [PMID 11741944].
- Found in complexes with one another: BCL2, NR4A1, RXRA.
- Found in complexes with one another: MED1, NR1H4, RXRA.
- Found in complexes with one another: FAM120B, RXRA.
- Found in complexes with one another: NR1H2, RXRA [PMID 14681455, 16107141, 18800767, 25271621].
- Found in complexes with one another: NR1H3, RXRA [PMID 7744246, 14681455, 16107141, 18800767, 19167885, 25271621].
- Found in complexes with one another: PPARA, RXRA.
- Found in complexes with one another: PPARD, RXRA.
- Found in complexes with one another: PPARG, RXRA.
- Found in complexes with one another: RXRA, VDR [PMID 8164684, 14681455, 15225774, 20171278, 22179700, 24466413 and 1 more].
- Found in complexes with one another: BCL2, NR4A1, RXRB.
- Found in complexes with one another: MED1, NR1H4, RXRB [PMID 9637681, 10235266].
- Found in complexes with one another: NR1H2, RXRB [PMID 14681455, 25271621, 27011007].
- Found in complexes with one another: NR1H3, RXRB [PMID 14681455, 25271621, 27011007].
- Found in complexes with one another: PPARA, RXRB.
- Found in complexes with one another: PPARD, RXRB.
- Found in complexes with one another: PPARG, RXRB.
- Found in complexes with one another: RXRB, VDR [PMID 9637681, 10235266, 14681455, 15225774, 27184385].
- Found in complexes with one another: BCL2, NR4A1, RXRG.
- Found in complexes with one another: MED1, NR1H4, RXRG.
- Found in complexes with one another: NR1H2, RXRG.
- Found in complexes with one another: NR1H3, RXRG.
- Found in complexes with one another: PPARA, RXRG.
- Found in complexes with one another: PPARD, RXRG.
- Found in complexes with one another: PPARG, RXRG.
- Found in complexes with one another: RXRG, VDR.
- Found in complexes with one another: RARA, VDR.
- Found in complexes with one another: RARB, VDR.
- Found in complexes with one another: RARG, VDR.
- Found in complexes with one another: NCOA1, RARA, THRA [PMID 14681455, 20543827, 22642567].
- Found in complexes with one another: NCOA1, RARB, THRB.
- Found in complexes with one another: NCOA1, RARG, THRA.
- Found in complexes with one another: NCOR2, RARA, THRA.
- Found in complexes with one another: NCOR2, RARB, THRB.
- Found in complexes with one another: NCOR2, RARG, THRB.
- Found in complexes with one another: RARA, THRB.
- Found in complexes with one another: RARB, THRA.

Genes (26): ABCA1, BCL2, FAM120B, MED1, NCOA1, NCOR2, NR1H2, NR1H3, NR1H4, NR4A1, PPARA, PPARD, PPARG, RARA, RARB, RARG, RPS6KB1, RXRA, RXRB, RXRG, SREBF1, TGFB1, THRA, THRB, TNF, VDR
Small molecules (7): (24S)-24-hydroxycholesterol; 27-Hydroxycholesterol; 4beta-hydroxycholesterol; 7alpha-hydroxycholesterol; 9-cis-retinoic acid; all-trans-retinoic acid; calciol

Pathway: RXR and RAR heterodimerization with other nuclear receptor